A KEGG ortholog group

Pathways
* Homologous recombination (map03440)

Functional classification
* KEGG Orthology (KO) > Brite Hierarchies > Protein families: genetic information processing > DNA repair and recombination proteins
* DNA repair and recombination proteins > Prokaryotic type > DSBR (double strand breaks repair) > HR (homologous recombination) > RecBC pathway proteins
* DNA repair and recombination proteins > Prokaryotic type > DSBR (double strand breaks repair) > HR (homologous recombination) > Archaeal homologous recombinant proteins

The ortholog described above: DNA repair protein SbcC/Rad50
KEGG ortholog K03546
Symbol: sbcC, rad50

Genes in model organisms
* Escherichia coli K-12 MG1655: sbcC
* Bacillus subtilis subsp. subtilis 168: sbcC
* Pseudomonas aeruginosa PAO1: PA4282
* Synechocystis sp. PCC 6803: slr1048

Cross-references
* COG: COG0419

References
* Chen Z et al. The sbcDC locus mediates repression of type 5 capsule production as part of the SOS response in Staphylococcus aureus. J Bacteriol 189:7343-50 (2007) doi:10.1128/JB.01079-07
* Hopfner KP et al. Mre11 and Rad50 from Pyrococcus furiosus: cloning and biochemical characterization reveal an evolutionarily conserved multiprotein machine. J Bacteriol 182:6036-41 (2000) doi:10.1128/JB.182.21.6036-6041.2000
